# TBC1 domain family member 1
KEGG ortholog K18341
Symbol: TBC1D1

Pathways
AMPK signaling pathway (map04152)

Functional classification
KEGG Orthology (KO) > Brite Hierarchies > Protein families: genetic information processing > Membrane trafficking
Membrane trafficking > Exocytosis > Small GTPases and associated proteins > Rab associated proteins
Membrane trafficking > Protein recycling > Rab GTPases and associated proteins > Other Rab GTPase associated proteins
Membrane trafficking > Endoplasmic reticulum (ER) - Golgi transport > Forward pathways > Rab associated proteins

Genes in model organisms
Homo sapiens (human): TBC1D1
Mus musculus (house mouse): Tbc1d1
Rattus norvegicus (rat): Tbc1d1
Danio rerio (zebrafish): tbc1d1

Cross-references
GO: 0005096 0017137
TC: 8.A.87.1.4

References
Fukuda M. TBC proteins: GAPs for mammalian small GTPase Rab? Biosci Rep 31:159-68 (2011) doi:10.1042/BSR20100112
Stone S et al. TBC1D1 is a candidate for a severe obesity gene and evidence for a gene/gene interaction in obesity predisposition. Hum Mol Genet 15:2709-20 (2006) doi:10.1093/hmg/ddl204
